foldase protein PrsA
KEGG ortholog K07533
Symbol: prsA
EC: 5.2.1.8

Functional classification
KEGG Orthology (KO) > Brite Hierarchies > Protein families: genetic information processing > Chaperones and folding catalysts
Enzymes > 5. Isomerases > 5.2  cis-trans-Isomerases > 5.2.1  cis-trans Isomerases (only sub-subclass identified to date) > 5.2.1.8  peptidylprolyl isomerase
Chaperones and folding catalysts > Protein folding catalysts > Peptidyl prolyl isomerase > FKBP

Genes in model organisms
Bacillus subtilis subsp. subtilis 168: prsA

Cross-references
COG: COG0760
GO: 0003755

References
Wahlstrom E et al. The extracytoplasmic folding factor PrsA is required for protein secretion only in the presence of the cell wall in Bacillus subtilis. Microbiology 149:569-77 (2003) doi:10.1099/mic.0.25511-0
